Organism: Trichlorobacter lovleyi (strain ATCC BAA-1151 / DSM 17278 / SZ) (Geobacter lovleyi)

Sub-pathway: 5-aminolevulinate from L-glutamyl-tRNA(Glu)
Step 1 of 2: Glutamyl-tRNA reductase, gene hemA (Glov_0503), UniProt B3E2H8, EC 1.2.1.70
  (S)-4-amino-5-oxopentanoate + tRNA(Glu) + NADP(+) = L-glutamyl-tRNA(Glu) + NADPH + H(+) [RHEA:12344]
  Function: Catalyzes the NADPH-dependent reduction of glutamyl-tRNA(Glu) to glutamate 1-semialdehyde (GSA).
  Evidence for the pathway: by sequence model
Step 2 of 2: Glutamate-1-semialdehyde 2,1-aminomutase, gene hemL (Glov_3139), UniProt B3E9X0, EC 5.4.3.8
  (S)-4-amino-5-oxopentanoate = 5-aminolevulinate [RHEA:14265]
  Cofactors: pyridoxal 5'-phosphate
  Location: Cytoplasm
  Evidence for the pathway: by sequence model

Sub-pathway: coproporphyrinogen-III from 5-aminolevulinate
Step 2 of 4: Porphobilinogen deaminase, gene hemC (Glov_0502), UniProt B3E2H7, EC 2.5.1.61
  4 porphobilinogen + H2O = hydroxymethylbilane + 4 NH4(+) [RHEA:13185]
  Cofactors: dipyrromethane
  Evidence for the pathway: by sequence model
Step 4 of 4: Uroporphyrinogen decarboxylase, gene hemE (Glov_3245), UniProt B3EAR8, EC 4.1.1.37
  uroporphyrinogen III + 4 H(+) = coproporphyrinogen III + 4 CO2 [RHEA:19865]
  Location: Cytoplasm
  Function: Catalyzes the decarboxylation of four acetate groups of uroporphyrinogen-III to yield coproporphyrinogen-III.
  Evidence for the pathway: by sequence model

Pathway: protoporphyrin-IX biosynthesis (porphyrin-containing compound metabolism) in Trichlorobacter lovleyi (strain ATCC BAA-1151 / DSM 17278 / SZ) (Geobacter lovleyi).
